Reaction catalysed:
- Hydrolysis of the Glu-|-Glu dipeptide

This is EC 3.4.13.7, Glu-Glu dipeptidase.
Other names: alpha-glutamyl-glutamate dipeptidase
Class: Hydrolases (EC 3.-.-.-) > Acting on peptide bonds (peptidases) (EC 3.4.-.-) > Dipeptidases (EC 3.4.13.-)
Comments:
- It is unclear whether the specificity of this enzyme extends to other alpha-glutamyl dipeptides.
